MNXR104320: Selenate glutathione reductase III

Reaction: hydrogenselenide (MNXM1368697) + glutathione (MNXM490899) + NADP(+) (MNXM5) = Glutathiolselenolate (MNXM148268) + NADPH (MNXM738702)
Not balanced or not checked.
Compounds:
- hydrogenselenide (MNXM1368697; chebi:29317), HSe, charge -1, SMILES [H][Se-]
- glutathione (MNXM490899; chebi:57925), C10H16N3O6S, charge -1, SMILES [NH3+][C@@H](CCC(=O)N[C@@H](CS)C(=O)NCC(=O)[O-])C(=O)[O-]
- NADP(+) (MNXM5; chebi:58349), C21H25N7O17P3, charge -3, SMILES NC(=O)C1=CC=C[N+]([C@@H]2O[C@H](COP(=O)([O-])OP(=O)([O-])OC[C@H]3O[C@@H](N4C=NC5=C4N=CN=C5N)[C@H](OP(=O)([O-])[O-])[C@@H]3O)[C@@H](O)[C@H]2O)=C1
- Glutathiolselenolate (MNXM148268; biggM:gslnt)
- NADPH (MNXM738702; chebi:57783), C21H26N7O17P3, charge -4, SMILES NC(=O)C1=CN([C@@H]2O[C@H](COP(=O)([O-])OP(=O)([O-])OC[C@H]3O[C@@H](N4C=NC5=C4N=CN=C5N)[C@H](OP(=O)([O-])[O-])[C@@H]3O)[C@@H](O)[C@H]2O)C=CC1

The same reaction in each source database:
- BiGG SELGTHR3 (Selenate glutathione reductase III): Reduced glutathione + Nicotinamide adenine dinucleotide phosphate + Selenide = Glutathiolselenolate + Nicotinamide adenine dinucleotide phosphate - reduced
